CYCS
Organism: Homo sapiens

Complexes listed under this subunit:
- CYCS x4 [PDB; PDB:5exq, PDB:6xnk, PDB:3nwv, PDB:5ty3, PDB:6duj, PDB:6ecj, PDB:3zcf, PDB:5o10]